2-methylthioadenosine
Homo sapiens, Comparative Toxicogenomics Database, MeSH C021714

Effects on cell and tissue processes:
- [Isoniazid affects purine nucleoside metabolic process] which results in decreased abundance of 2-methylthioadenosine, in Hep G2 Cells (PMID 40015660)
